Bmp6, Chorismate pyruvate lyase (MITE MITE0000472; uniprot UPI0003C966DB, genpept AHA34039.1)

Organism: Pseudoalteromonas phenolica O-BC30
Cluster: pentabromopseudilin (MIBiG BGC0000890)
Splitting of pyruvate from chorismate yielding 4-hydroxybenzoate in the biosynthetic pathway of pentabromopseudilin.

Reaction 1: dehydrogenation. Iterate abstraction of the hydrogen on C4 of chorismate followed by the loss of the C3-enolpyruvyl group
  C=C(O[C@@H]1C=C(C(=O)O)C=C[C@H]1O)C(=O)O => O=C(O)c1ccc(O)cc1 (Dehydrogenation of chorismate to 4-hydroxybenzoate) [intermediate]
  reaction SMARTS: [#6]=[#6](-[#8]\[#6@:7]1-[#6@:12](/[#8:13])-[#6:11]=[#6:10]-[#6:9](-[#6:14](-[#8:16])=[#8:15])=[#6:8]-1)-[#6](-[#8])=[#8]>>[#6:11]1:[#6@:12](/[#8:13]):[#6:7]:[#6:8]:[#6:9](-[#6:14](-[#8:16])=[#8:15]):[#6:10]:1
  evidence: Heterologous expression, In vitro assay, Knock-out studies; doi:10.1038/nchembio.1564, doi:10.1099/00221287-140-4-897

References: doi:10.1038/nchembio.1564, doi:10.1099/00221287-140-4-897